Pathway figure: MICAL1 facilitates pancreatic cancer proliferation, migration, and invasion by activating WNT/Beta-catenin pathway
Paper: MICAL1 facilitates pancreatic cancer proliferation, migration, and invasion by activating WNT/β-catenin pathway. Kun Cai, et al. J Transl Med. 2022;20:528. PMC9652939, F9
Automatic matches of the figure's words to Homo sapiens gene names (unchecked): MICAL1, TBC1D1, FZD7, APC, AXIN1, GSK3B, CTNNB1
Automatic matches of the figure's words to Mus musculus gene names (unchecked): Mical1, Tbc1d1, Fzd7, Apc, Axin1, Gsk3b, Ctnnb1

Caption: Proposed mechanistic scheme of MICAL1 in promoting WNT/β-catenin pathway in pancreatic cancer, created with BioRender.com (Agreement number: HP24M38W97)
